Pathway figure: Circadian rhythms and cancers: the intrinsic links and therapeutic potentials
Paper: Circadian rhythms and cancers: the intrinsic links and therapeutic potentials. Li Zhou, et al. J Hematol Oncol. 2022;15:21. PMC8896306, F4
Possible Homo sapiens genes, matched automatically to the figure's text: PDGFRB, MST1, LATS1, LATS2
Possible Mus musculus genes, matched automatically to the figure's text: Pdgfrb, Mst1, Lats1, Lats2

Caption: The interplay between activity–rest cycles and cancer. a activity–rest cycles regulate immune function for tumor suppression. Exercise has been found to promote immune cell infiltration by epinephrine-driven NK cells circulation, resulting in a marked inhibition of cancer. Moreover, exercise also enhances naïve T cell populations and mitigates detrimental effects on T cells, leading to more efficient generation of immunological memory. b activity–rest cycles regulate the crosstalk between muscle and tumor. The crosstalk between muscle and tumor depends on skeletal muscle-secreted myokines. Exercise-induced myokines, including OSM, irisin, and SPARC, may play a role in cancer prevention and therapy. In addition, exercise-induced myokines can also induce the secretion of immune regulatory cytokines, including IL-6, IL-7, and IL-15, which indirectly regulate immune cell function. c, activity–rest cycles regulate tumor microenvironment. Exercise-mediated promotion of pro-angiogenic cytokines (such as VEGF) induces vascular remodeling to increase density and perfusion and reduce hypoxia in the tumor microenvironment. Furthermore, exercise was involved in the regulation of the Hippo signaling pathway, in which exercise-driven epinephrine markedly inhibited tumor formation by inducing Yap and Taz phosphorylation and subsequent degradation. NK cells: natural killer cells; OSM: oncostatin M; SPARC: secreted protein acidic and rich in cysteine; VEGF: vascular endothelial growth factor
